MNXR170771: beta-amyrin 16alpha-hydroxylase

Reaction: beta-amyrin + reduced [NADPH--hemoprotein reductase] + O2 = oxidized [NADPH--hemoprotein reductase] + 16alpha-hydroxy-beta-amyrin + H2O
Not balanced or not checked.
Compounds:
- beta-amyrin (MNXM1077; chebi:10352), C30H50O, charge 0, SMILES CC1(C)CC[C@]2(C)CC[C@]3(C)C(=CC[C@@H]4[C@@]5(C)CC[C@H](O)C(C)(C)[C@@H]5CC[C@]43C)[C@@H]2C1
- reduced [NADPH--hemoprotein reductase] (MNXM1090405; rheaG:11964)
- O2 (MNXM735438; chebi:15379), O2, charge 0, SMILES O=O
- oxidized [NADPH--hemoprotein reductase] (MNXM1090406; rheaG:11965)
- 16alpha-hydroxy-beta-amyrin (MNXM746247; chebi:140655), C30H50O2, charge 0, SMILES CC1(C)CC[C@]2(C)[C@H](O)C[C@]3(C)C(=CC[C@@H]4[C@@]5(C)CC[C@H](O)C(C)(C)[C@@H]5CC[C@]43C)[C@@H]2C1
- H2O (WATER; mnx:WATER), H2O, charge 0, SMILES [H]O[H]
EC numbers: 1.14.14.171 (beta-amyrin 16alpha-hydroxylase)

The same reaction in each source database:
- Rhea 56708: beta-amyrin + reduced [NADPH--hemoprotein reductase] + O2 = 16alpha-hydroxy-beta-amyrin + oxidized [NADPH--hemoprotein reductase] + H2O + H(+)
